SynGO synapse annotation of Bin1
GO-CAM causal activity model. Organism: Mus musculus.
Rationale: Figure 1,S1. Structured illumination microscopy (SIM) and immunogold EM show Bin1 localization to the postsynaptic compartment Figure 4e,f. SIM microscopy shows Bin1 and GluA1 closely co-localize within dendritic spines.. Experimental description: "Immuno-electron microscopy (immuno-EM) The basic approach is as described in [34]. Deeply-anesthetized adult C57/BL6 mice were perfused with mixed aldehyde fixative; brains were removed, post-fixed overnight in the same fixative, and stored in pH 7.2 phosphate buffer." Antibodies; Bin1 mAb (Millipore Cat# 05-449) GluA1 N-term mAb (Millipore Cat# MAB2263) GluA1 C-term pAb (Millipore Cat# ABN241) Synapsin mAb (CellSignaling Cat# 5297) PSD95 mAb (Neuromab Cat# 75-028)
Gene products: Bin1

Annotated activities:
1. activity of Bin1 [electron microscopy, immunodetection assay, super-resolution microscopy: PMID 30967682]
   occurs in: postsynapse (part of glutamatergic synapse (part of cerebral cortex)) [PMID 30967682]